6-methylthiohexylhydroximoyl-cysteinylglycine (cpd23397) in ModelSEED biochemistry

formula C12H23N3O4S2, charge 0, mass 337.0; SMILES CSCCCCC/C(=N/O)SC[C@H]([NH3+])C(=O)NCC(=O)[O-]; InChIKey NNTFOZKQHHVOHU-KOUBLQELSA-N

Synonyms: (E)-1-(L-cysteinylglycin-S-yl)-N-hydroxy-omega-(methylsulfanyl)hexan-1-imine; (Z)-1-(L-cysteinylglycin-S-yl)-N-hydroxy-omega-(methylsulfanyl)hexan-1-imine

MetaCyc CPD-12397

Formed in:
- H2O + 6-methylthiohexylhydroximoyl-glutathione <=> L-Glutamate + 6-methylthiohexylhydroximoyl-cysteinylglycine (rxn21821)
Consumed in:
- H2O + 6-methylthiohexylhydroximoyl-cysteinylglycine <=> H+ + L-Serylglycine + 6-methylthiohexylhydroximate (rxn21830)
- H2O + 6-methylthiohexylhydroximoyl-cysteinylglycine <=> Glycine + S-6-methylthiohexylhydroximoyl-L-cysteine (rxn46896)